Regulated entity: KDM5A
Type: protein
Organism: Homo sapiens
Identifier: P29375
Protein name: Lysine-specific demethylase 5A

Curated causal relations that act on it:
2-oxoglutarate(2-) (small molecule) up-regulates the activity of KDM5A by chemical activation.
  Evidence (PMID 29981745): Histone lysine demethylases (KDMs) are 2-oxoglutarate-dependent dioxygenases (2-OGDDs) that regulate gene expression by altering chromatin structure.  2-OG is a central intermediate of the Krebs cycle, where it is produced by isocitrate dehydrogenase (IDH) isoenzymes 2 and 3.

AKT1 (RAC-alpha serine/threonine-protein kinase) up-regulates the activity of KDM5A by phosphorylation at Ser287 (RQRKGTLsVNFVDLY), Thr1225 (SRRPRLEtILSLLVS), Ser1255 (CLTERAMsWQDRARQ), Thr285 (QMRQRKGtLSVNFVD), Ser225 (TRRVKTQsESGDVSR).
  Evidence (PMID 27292631; in vitro): We immunoprecipitated ectopically expressed wild-type KDM5A or KDM5Amut5A and performed an in vitro kinase assay using recombinant AKT1 in the presence or absence of AKT inhibition.Wild-type KDM5A is phosphorylated by AKT1 and this modification is sensitive to AKT inhibition, whereas KDM5Amut5A is not phosphorylated in the presence of AKT1 (Figure 3C).These results suggest that AKT-mediated KDM5A phosphorylation enhances KDM5A promoter recruitment.

EPAS1 (Endothelial PAS domain-containing protein 1) increases the expression of KDM5A by transcriptional regulation.
  Evidence (PMID 32938217; Homo sapiens): To this end, we confirm that KDM3A, KDM4B, KDM4C, KDM5B, KDM5C, and KDM62 are direct targets of HIF-1a while extent the list of known targets to KDM2A, KDM2B, KDM4D, KDM5A, and KDM6A. The results demonstrated that majority of the KDMs were similarly induced (KDM2A, KDM2B, KDM3A, KDM4B, KDM4C, KDM4D, KDM5A, KDM5B, KDM5C, KDM6B, and KDM7A) or repressed (KDM NO66 and KDM1A) by both HIF-1a and HIF-2a.

HIF1A (Hypoxia-inducible factor 1-alpha) increases the expression of KDM5A by transcriptional regulation.
  Evidence (PMID 32938217; Homo sapiens): To this end, we confirm that KDM3A, KDM4B, KDM4C, KDM5B, KDM5C, and KDM62 are direct targets of HIF-1a while extent the list of known targets to KDM2A, KDM2B, KDM4D, KDM5A, and KDM6A. The results demonstrated that majority of the KDMs were similarly induced (KDM2A, KDM2B, KDM3A, KDM4B, KDM4C, KDM4D, KDM5A, KDM5B, KDM5C, KDM6B, and KDM7A) or repressed (KDM NO66 and KDM1A) by both HIF-1a and HIF-2a.